Kinetic measurements of one enzymatic reaction
Hyoscyamus niger: primary-amine oxidase (EC 1.4.3.21). Source: Diamine Oxidase from Cultured Roots of Hyoscyamus niger: Its Function in Tropane Alkaloid Biosynthesis (PMID 16667438).
  - forward direction; tissue root; rate law Michaelis-Menten; pH 7.4, 37 °C; specific enz. activity 5.4e-07 katal g^-1, Km(N-Methylputrescine) 0.00033 ± 3e-05 M, concentration(N-Methylputrescine) 0 to 0.002 M, Vmax 9.04e-11 ± 2.5e-12 katal
Nicotiana tabacum: primary-amine oxidase (EC 1.4.3.21), MPO1 (A4GZ88). Source: Cloning and characterization of a Nicotiana tabacum methylputrescine oxidase transcript (PMID 17174363).
  - forward direction; tissue root; rate law Michaelis-Menten; recombinant; pH 7.4, 37 °C; Km(N-Methylputrescine) 0.00019 ± 2e-05 M, Vmax 2.88e-08 ± 2.2e-09 katal
Nicotiana tabacum: primary-amine oxidase (EC 1.4.3.21), MPO1 (A4GZ88). Source: Molecular cloning of N-methylputrescine oxidase from tobacco (PMID 17283012).
  - forward direction; tissue root; recombinant; pH 7.4, 37 °C; Vmax 9.26e-07 ± 1.6e-07 katal g^-1, Km(N-Methylputrescine) 3.6e-05 ± 2.3e-05 M, concentration(N-Methylputrescine) 0 to 0.002 M
Pisum sativum: primary-amine oxidase (EC 1.4.3.21), Q43077. Source: Diamine Oxidase from Cultured Roots of Hyoscyamus niger: Its Function in Tropane Alkaloid Biosynthesis (PMID 16667438).
  - forward direction; tissue epicotyl; rate law Michaelis-Menten; pH 7.4, 37 °C; specific enz. activity 0.00033 katal g^-1, concentration(N-Methylputrescine) 0 to 0.002 M, Km(N-Methylputrescine) 0.00122 ± 0.00015 M, Vmax 9.35e-11 ± 6.2e-12 katal
Sus scrofa: diamine oxidase (EC 1.4.3.22), AOC1 (Q9TRC7). Source: Diamine Oxidase from Cultured Roots of Hyoscyamus niger: Its Function in Tropane Alkaloid Biosynthesis (PMID 16667438).
  - forward direction; tissue kidney; rate law Michaelis-Menten; pH 7.4, 37 °C; Vmax 2.33e-11 ± 5e-13 katal, concentration(N-Methylputrescine) 0 to 0.002 M, Km(N-Methylputrescine) 0.00082 ± 6e-05 M

Reaction: H2O + O2 + N-Methylputrescine <-> NH3 + H2O2 + 4-Methylaminobutanal (SABIO-RK)